# Bacterioferritin (bfr, PA3531); also called BFR, Cytochrome b-1, Cytochrome b-557

Organism: Pseudomonas aeruginosa PAO1
General function: Inorganic ion transport and metabolism
Specific function: May perform analogous functions in iron detoxification and storage to that of animal ferritins

## Reactions
Oxygen + 4 Fe2+ + 4 Hydrogen ion <=> 4 Fe3+ + 2 Water

## Pathways
Porphyrin and chlorophyll metabolism (pae00860)

## Metabolites
Fe2+; Fe3+; Hydrogen ion; Iron; Oxygen; Water

## Gene Ontology
Function: binding; catalytic activity; cation binding; ferric iron binding; ion binding; iron ion binding; metal ion binding; oxidoreductase activity; transition metal ion binding
Process: biological regulation; cation transport; cellular cation homeostasis; cellular di-, tri-valent inorganic cation homeostasis; cellular ion homeostasis; cellular iron ion homeostasis; chemical homeostasis; establishment of localization; homeostatic process; ion homeostasis; ion transport; iron ion transport; metabolic process; metal ion transport; oxidation reduction; regulation of biological quality; transition metal ion transport; transport